COPS5 (COP9 constitutive photomorphogenic homolog subunit 5 (Arabidopsis))
Signalling relations curated in SPIKE. Organism: Homo sapiens.

- Member of: COP9 (complex)
- Downstream: COPS5 activates (+) MYC by physical interaction [Wei 2008, PMID 18926707]
- Downstream: COPS5 activates (+) HIF1A by physical interaction [Wei 2008, PMID 18926707]
- Downstream: COPS5 activates (+) MDM2 by physical interaction [Wei 2008, PMID 18926707]
- Downstream: COPS5 activates (+) JUN by physical interaction [Wei 2008, PMID 18926707]
- Downstream: COPS5 inhibits (-) CDKN1B by dephosphorylation [Wei 2008, PMID 18926707]
- Downstream: COPS5 inhibits (-) SMAD4 by ubiquitination [Cabral 1991, PMID 1818334]
- Downstream: COPS5 activates (+) FOS by transcription regulation [Vascotto 2009, PMID 19180539]
- Downstream: COPS5 activates (+) NCOA1 by physical interaction [Vascotto 2009, PMID 19180539]
- Interacts with: VAC14 (Y2H) [PMID 15480426]; CDKN1B (Y2H) [PMID 17145710]; TXN (Y2H) [PMID 17145710]; MAP3K3 (Y2H) [PMID 20936779]; MEF2D (Y2H) [PMID 20936779]; MEF2C (Y2H) [PMID 20936779]; MIF (IP) [PMID 15757663, 16713569]; MAP3K11 (Y2H) [PMID 20936779]; HAND2 (IP) [PMID 16713569]; NCKIPSD (Y2H) [PMID 15887118]; STAT5B (IP) [PMID 16713569]; SREBF2 (Y2H) [PMID 20936779]; STAT5A (IP) [PMID 16713569]; MAP3K7 (Y2H) [PMID 20936779]; RBPJ (IP) [PMID 16713569]; KLC1 (IP) [PMID 16713569]; WNK1 (Y2H) [PMID 20936779]; JUN (IP) [PMID 16713569]; JUND (IP) [PMID 16713569]; SMAD1 (IP) [PMID 16713569]; MAD2L1 (IP) [PMID 16713569]; SMAD2 (IP) [PMID 15231748, 16713569]; SMAD7 [PMID 12374795]; SMAD4 (IP) [PMID 16713569]; LGALS9 (IP) [PMID 16713569]
- Interacts with: S100A7 (IP) [PMID 16713569]; ATRN (Y2H) [PMID 18624398]; ANAPC11 (IP) [PMID 16713569]; BCL3 (IP) [PMID 16713569]; MAX (Y2H) [PMID 20936779]; TRAPPC6B (IP) [PMID 16713569]; HDAC11 (IP) [PMID 16713569]; MAP4K3 (Y2H) [PMID 20936779]; GFI1B (IP) [PMID 16713569]; MAPK14 (IP) [PMID 16713569, 18624398]; CRIP1 (IP) [PMID 16713569]; TDP2 (IP) [PMID 16713569]; QTRT1 (Y2H) [PMID 18624398]; DCHS1 [PMID 12082530]; NCOA1 (IP) [PMID 16713569]; FBL (Y2H) [PMID 17145710]; ERH (IP) [PMID 16713569]; UCHL1 (IP) [PMID 16713569]; NRK (IP) [PMID 16713569]; MAPK1 (IP) [PMID 16713569]; MAP2K2 (Y2H) [PMID 18624398]; SHISA5 (Y2H) [PMID 18624398]; MAP4K5 (Y2H) [PMID 20936779]; YWHAG (Y2H) [PMID 20936779]; YWHAZ (Y2H) [PMID 20936779]
- Interacts with: VTN (Y2H) [PMID 18624398]; RACK1 (Y2H) [PMID 18624398]; PGR [PMID 19180539]; GFER (IP) [PMID 15304329, 16713569]; CIB1 [PMID 12082530]; COPS6 (IP) [PMID 16713569]; RNF139 (IP) [PMID 16713569]